Pathway figure: An aberrant STAT pathway is central to COVID-19
Paper: An aberrant STAT pathway is central to COVID-19. Toshifumi Matsuyama, et al. Cell Death Differ. 2020 Oct 9 :1-17. PMC7545020, F3
Text mining of the figure suggests these Homo sapiens genes: SOCS3, JAK1, STAT3, TYK2, PIAS3, PIAS1, EGF, SRC, EGFR

Caption: A IFN-I signaling before SARS-CoV-2 infection. JAK1 and TYK2 (1) are activated after IFN-I stimulation. STAT1 is normally activated in IFN-I signaling to induce ISGs (STAT1-ISGs) by ISGF3 (STAT1/STAT2/IRF9). STAT3 is also activated and becomes a homodimer, but the response is small. B IFN-I signaling with SARS-CoV-2 infection. After the infection, STAT1 activity is inhibited by the SARS-CoV-2 proteins, NSP1, and ORF6 (2). With STAT1 activity restricted, STAT3 (3) then becomes dominant and induces STAT3-ISGs. Both STAT1 and STAT3 induce SOCS1 and SOCS3 (4) that inhibit the kinase activity of JAKs for the negative feedback of IFN-I signaling. PIAS1 and PIAS3 (5) inhibit the binding of STAT1 and STAT3 to DNA, respectively, to regulate IFN-I signaling. The role of PIAS3 becomes critical when STAT3 is aberrantly activated and uncoupled from SOCSs regulation. Protein tyrosine phosphatases (PTPs, 6) have regulatory activities on activated JAKs and STATs, but their role in the viral infection needs further clarification. EGFR (7) is upregulated by acute lung injury or by reduced STAT1 activity in the SARS-CoV-2-infected lung. STAT3 is activated through directly binding to EGFR, through EGFR-activated SRC (8), or through JAK2 (data not shown). PIAS3 normally limits the activity of STAT3 but PAI-1 produced during infection blocks PIAS3 activity (9) and an escalating cascade in the STAT3/PAI-1 axis is established.
